Organism: Hydrogenovibrio crunogenus (strain DSM 25203 / XCL-2) (Thiomicrospira crunogena)

Member: Anhydro-N-acetylmuramic acid kinase, gene anmK (Tcr_0351), UniProt Q31IS6, EC 2.7.1.170
  1,6-anhydro-N-acetyl-beta-muramate + ATP + H2O = N-acetyl-D-muramate 6-phosphate + ADP + H(+) [RHEA:24952]
  Evidence for the pathway: by sequence model

Pathway: 1,6-anhydro-N-acetylmuramate degradation (amino-sugar metabolism) in Hydrogenovibrio crunogenus (strain DSM 25203 / XCL-2) (Thiomicrospira crunogena).
